Curated chemical-gene interactions, Comparative Toxicogenomics Database
Organism: Mus musculus

The compound results in decreased activity of protein:
- Ido2 (PMID 32289347)

Compound: 1-methyltryptophan (MeSH C525396)
